FMP30 (N-acyl-phosphatidylethanolamine-hydrolyzing phospholipase D, mitochondrial, Q02883), Saccharomyces cerevisiae S288c
============================================================

Lipid metabolism enzyme curated in SwissLipids (SLP:000000081). Curated reactions: 1.

1. H2O + N-acylphosphatidylethanolamine => N-acylethanolamine + 1,2-diacyl-sn-glycero-3-phosphate + H+ (RHEA:33160)